Ortholog: carboxypeptidase Ss1
KEGG ortholog K13048
Symbol: cps
EC: 3.4.17.-

Functional classification:
* KEGG Orthology (KO) > Brite Hierarchies > Protein families: metabolism > Peptidases and inhibitors
* Peptidases and inhibitors > Metallo peptidases > Family M20

References:
* Colombo S et al. Purification and characterization of a thermostable carboxypeptidase from the extreme thermophilic archaebacterium Sulfolobus solfataricus. Eur J Biochem 206:349-57 (1992) PMID:1597179
